Organism: Bordetella parapertussis (strain 12822 / ATCC BAA-587 / NCTC 13253)

Sub-pathway: L-kynurenine from L-tryptophan
Step 1 of 2: Tryptophan 2,3-dioxygenase, gene kynA (BPP1848), UniProt Q7W9B7, EC 1.13.11.11
  L-tryptophan + O2 = N-formyl-L-kynurenine [RHEA:24536]
  Cofactors: heme
  Evidence for the pathway: by sequence model

Pathway: L-tryptophan degradation via kynurenine pathway (amino-acid degradation) in Bordetella parapertussis (strain 12822 / ATCC BAA-587 / NCTC 13253).
